nonylphenol
Kryptolebias marmoratus, Comparative Toxicogenomics Database, MeSH C025256

Nonylphenol results in decreased expression of mRNA:
- GSTM.1 (PMID 18571633)

Nonylphenol affects the expression of mRNA:
- TP53 (PMID 17950039)
